# Josamycin
KEGG drug group DG00604

## Class
* Antibacterial
* DG01551  Macrolide antibiotic
* DG01876  16-Membered ring macrolide antibiotic
* Metabolizing enzyme inhibitor
* DG02852  CYP3A/CYP3A4 inhibitor
* DG01522  CYP3A4 inhibitor

## Members
* D01235  Josamycin (JP19/USAN/INN)
* D05351  Josamycin propionate (JP19)

## Comment
* ATC code: J01FA07
